ATG101 (chromosome 12 open reading frame 44)
Signalling relations curated in SPIKE. Organism: Homo sapiens.

Member of: ULK complex (complex)
Downstream: ATG101 activates (+) ATG13 by physical interaction [Hosokawa 2009, PMID 19597335] [Mercer 2009, PMID 19287211]
Interacts with: ATG4B (IP) [PMID 20562859]; CDC37 (IP) [PMID 20562859]; PRKDC (IP) [PMID 20562859]; RPA1 (IP) [PMID 20562859]; ATG13 (IP) [PMID 20562859]; TBK1 (IP) [PMID 20562859]; ULK2 (IP) [PMID 20562859]